Type: synthetic organic

Targets:
- GluN1 [GRIN1] (agonist, full agonist, non-selective; human)
- GluN2A [GRIN2A] (agonist, non-selective; human)
- GluN2B [GRIN2B] (agonist, non-selective; human)
- GluN2C [GRIN2C] (agonist, non-selective; human)
- GluN2D [GRIN2D] (agonist, non-selective; human)
- sodium-coupled neutral amino acid transporter 4 [SLC38A4] (non-selective; human)

Ligand: [3H]glycine